Data on one enzyme class from the literature (BRENDA)
Reaction: (2E,6E)-farnesyl diphosphate = (-)-beta-caryophyllene + diphosphate

Reaction and mechanism:
- (2E,6E)-farnesyl diphosphate = (-)-beta-caryophyllene + diphosphate (possible mechanism of sesquiterpene synthases from Piper nigrum, the reaction mechanism includes a 1,10-ring closure, overview); Piper nigrum [Jin 2018]

Natural substrates and products:
- the enzyme encoded by gene TPS1 produces beta-caryophyllene as a main product and humulene as a minor compound, and thus is named caryophyllene synthase (PnCPS); Piper nigrum [Jin 2018]
- (2E,6E)-farnesyl diphosphate -> (-)-beta-caryophyllene + alpha-humulene + diphosphate; Rhodomyrtus tomentosa [He 2018]
- (2E,6E)-farnesyl diphosphate -> (-)-beta-caryophyllene + diphosphate; Arabidopsis thaliana, Artemisia annua, Zea perennis [Yang 2016b]
- (2E,6E)-farnesyl diphosphate -> (E)-beta-caryophyllene + alpha-humulene + germacrene + diphosphate; Vitis vinifera [Salvagnin 2016]
- (2E,6E)-farnesyl diphosphate -> (E)-beta-caryophyllene + diphosphate; Zea mays [Chiriboga M 2018]
- (2E,6E)-farnesyl diphosphate -> (trans)-beta-caryophyllene + diphosphate; Liquidambar formosana [Chuang 2018]
- (2E,6E)-farnesyl diphosphate -> beta-caryophyllene + diphosphate; Ocimum kilimandscharicum, Rhodomyrtus tomentosa [Jayaramaiah 2016, He 2018]
- (2E,6E)-farnesyl diphosphate -> beta-caryophyllene + diphosphate (stereochemistry not specified in the publication); Artemisia annua [Yang 2016a]
- (2E,6E)-farnesyl diphosphate -> beta-caryophyllene + diphosphate (the enzyme stereochemistry is not determined in the publication); Piper nigrum [Jin 2018]

Substrates and products:
- enzyme OkBCS is not active with geranyl diphosphate (GPP) as substrate, besides a weak hydrolysis activity converting GPP to geraniol, identification of substrates and products by GC-MS analysis; Ocimum kilimandscharicum [Jayaramaiah 2016]
- no substrate: geranyl diphosphate; Gossypium hirsutum [Huang 2013]
- steady-state kinetic parameters are determined using malachite green phosphate assay; Piper nigrum [Jin 2018]
- (2E,6E)-farnesyl diphosphate -> (E)-beta-caryophyllene + alpha-humulene + alpha-copaene + diphosphate (product: alpha-humulene and alpha-copaene are minor products besides the main product (E)-beta-caryophyllene); Arabidopsis lyrata subsp. petraea [Abel 2009]
- (2E,6E)-farnesyl diphosphate -> (E)-beta-caryophyllene + alpha-humulene + diphosphate (product: TPS 1 forms two main products: (E)-beta-caryophyllene and alpha-humulene with 76.3 and 23.7%, respectively); Pinus sylvestris [Köpke 2008]
- (2E,6E)-farnesyl diphosphate -> (E)-beta-caryophyllene + diphosphate; Lavandula angustifolia [Jullien 2014]
- (2E,6E)-farnesyl diphosphate -> (E)-beta-caryophyllene + diphosphate (product: 79% (E)-beta-caryophyllene plus 21% alpha-humulene); Gossypium hirsutum [Huang 2013]
- (2E,6E)-farnesyl diphosphate -> beta-caryophyllene + diphosphate (product: enzyme produces beta-caryophyllene and alpha-humulene in a ratio of 71:29); Gossypium hirsutum [Yang 2013]
- (2E,6E)-farnesyl diphosphate -> beta-caryophyllene + diphosphate (the enzyme stereochemistry is not determined in the publication, the reaction mechanism includes a 1,10-ring closure); Piper nigrum [Jin 2018]
- (2E,6E)-farnesyl diphosphate -> beta-caryophyllene + diphosphate (the enzyme stereochemistry is not determined in the publication. Recombinant enzyme OkBCS converts farnesyl diphosphate to beta-caryophyllene as a major product (94%) and 6% alpha-humulene); Ocimum kilimandscharicum [Jayaramaiah 2016]
- Geranyl diphosphate -> ? (product: production of several monoterpenes among which myrcene, limonene and camphene can be clearly identified); Lavandula angustifolia [Jullien 2014]

Metals and ions:
- Mg2+ (required); Ocimum kilimandscharicum [Jayaramaiah 2016]

KM:
- Michaelis-Menten steady-state kinetics; Piper nigrum [Jin 2018]
- steady state kinetics; Ocimum kilimandscharicum [Jayaramaiah 2016]
- 0.0211 mM for (2E,6E)-farnesyl diphosphate (pH not specified in the publication, 30°C, recombinant His-tagged enzyme); Piper nigrum [Jin 2018]
- 0.0289 mM for (2E,6E)-farnesyl diphosphate (30°C, pH not specified in the publication); Gossypium hirsutum [Yang 2013]
- 0.0314 mM for (2E,6E)-farnesyl diphosphate (at pH 7.8 and 30°C); Vitis vinifera [Salvagnin 2016]
- 0.1255 mM for (2E,6E)-farnesyl diphosphate (pH not specified in the publication, 30°C, recombinant His-tagged enzyme); Ocimum kilimandscharicum [Jayaramaiah 2016]

kcat:
- 0.19 s-1 for (2E,6E)-farnesyl diphosphate (at pH 7.8 and 30°C); Vitis vinifera [Salvagnin 2016]
- 0.455 s-1 for (2E,6E)-farnesyl diphosphate (pH not specified in the publication, 30°C, recombinant His-tagged enzyme); Piper nigrum [Jin 2018]
- 4.06 s-1 for (2E,6E)-farnesyl diphosphate (pH not specified in the publication, 30°C, recombinant His-tagged enzyme); Ocimum kilimandscharicum [Jayaramaiah 2016]

kcat/KM:
- 21.6 mM-1 s-1 for (2E,6E)-farnesyl diphosphate (pH not specified in the publication, 30°C, recombinant His-tagged enzyme); Piper nigrum [Jin 2018]
- 6.1 mM-1 s-1 for (2E,6E)-farnesyl diphosphate (at pH 7.8 and 30°C); Vitis vinifera [Salvagnin 2016]

Function:
- isozymes RtTPS1-4 mainly produce (+)-alpha-pinene and (+)-beta-pinene, as well as small amounts of (-)-alpha-pinene and (-)-beta-pinene with GPP, while RtTPS1 and RtTPS3 are also active with FPP, producing beta-caryophyllene (65.71% for RtTPS1 and 93.05% for RtTPS3), along with a smaller amount of alpha-humulene (4.29% for RtTPS1 and 6.95% for RtTPS3). alpha/beta-Pinene, beta-caryophyllene, and alpha-humulene constitute the major active components in Rhodomyrtus tomentosa. Among them, (+)-alpha-pinene and beta-caryophyllene are most abundant in the leaves; Rhodomyrtus tomentosa [He 2018]
- evolution (isozyme RtTPS1 contains all the conserved domains of the TPS family, including the RR(P)X8W, RXR, and DDXXD (X is any amino acid) motifs, and absolutely conserved arginine, cysteine and histidine residues in active-site); Rhodomyrtus tomentosa [He 2018]
- evolution (isozyme RtTPS3 contains all the conserved domains of the TPS family, including the RR(P)X8W, RXR, and DDXXD (X is any amino acid) motifs, and absolutely conserved arginine, cysteine and histidine residues in active-site); Rhodomyrtus tomentosa [He 2018]
- evolution (the cyclization process catalyzed by PnTPSs follows a 1,10-closure mechanism assuming that the present PnTPSs have evolved from a common ancestor); Piper nigrum [Jin 2018]
- evolution (the enzyme belongs to typical class of sesquiterpene synthases from angiosperms, clade TPS-a. Across five Ocimum species, OkBCS shows the highest expression in Ocimum kilimandscharicum followed by Ocimum americanum, Ocimum tenuiflorum, and Ocimum gratissimum while Ocimum basilicum hadve trace levels); Ocimum kilimandscharicum [Jayaramaiah 2016]
- metabolism (GC/MS profiling of terpenes from immature black pepper fruit, accumulation of beta-caryophyllene, the major sesquiterpene in peppercorn, changes from 46% to 70% as fruits ripen); Piper nigrum [Jin 2018]
- metabolism (beta-caryophyllene is produced via the mevalonate (MVA)-mediated pathway, overview); Arabidopsis thaliana, Artemisia annua [Yang 2016b]
- metabolism (putative alpha-pinene and beta-caryophyllene biosynthesis pathway); Rhodomyrtus tomentosa [He 2018]
- physiological function (agro-infiltration based transient expression manipulation with OkBCS overexpression and silencing confirms its role in beta-caryophyllene biosynthesis); Ocimum kilimandscharicum [Jayaramaiah 2016]
- physiological function (flowers of plant lines lacking (E)-beta-caryophyllene emission show greater bacterial growth on their stigmas than wild-type flowers, and their seeds are lighter and misshapen. Plant lines with ectopic (E)-beta-caryophyllene emission from vegetative parts are more resistant than wild-type plants to pathogen infection of leaves, and show reduced cell damage and higher seed production. (E)-beta-caryophyllene seems to act by direct inhibition of bacterial growth); Arabidopsis thaliana [Huang 2012]

Expression:
- up-regulated (Methyl jasmonate treatment results in a significant increase of TPS1 transcript accumulation in all developmental stages of the leaves); Gossypium hirsutum [Huang 2013]
- up-regulated (enzyme expression is enhanced in Pseudomonas protegens CHA0-colonized maize roots after 72 h of Diabrotica balteata feeding); Zea mays [Chiriboga M 2018]
- up-regulated (expression is induced upon wounding or methyljasmonate treatment); Gossypium hirsutum [Yang 2013]
- up-regulated (transcript level of TPS 1 is significantly higher in oviposition-induced twigs that are attractive to the parasitoid Diprion pini than in non-attractive, artificially damaged twigs. Transcript levels of PsTPS 1 also changes significantly over time with a striking increase 72 h after oviposition); Pinus sylvestris [Köpke 2008]

Localisation:
- cytosol; Vitis vinifera [Salvagnin 2016]
- cytosol (isozyme RtTPS1 contains no typical N-terminal transit peptide (62-64aa)); Rhodomyrtus tomentosa [He 2018]
- cytosol (isozyme RtTPS3 contains no typical N-terminal transit peptide (62-64aa)); Rhodomyrtus tomentosa [He 2018]

Source tissue:
- expression variation of OkBCS well corroborate with beta-caryophyllene levels in different tissues from five Ocimum species; Ocimum kilimandscharicum [Jayaramaiah 2016]
- isozyme expression patterns, overview; Rhodomyrtus tomentosa [He 2018]
- cotyledon (lowest expression level); Gossypium hirsutum [Yang 2013]
- flower (high enzyme expression level); Ocimum kilimandscharicum [Jayaramaiah 2016]
- flower (highest expression in stage 2 inflorescences, transcript levels are over 30fold higher than those of leaves); Lavandula angustifolia [Jullien 2014]
- fruit (unripe peppercorn is subjected to the Illumina transcriptome sequencing, young, unripe, and ripe fruits. GC/MS profiling of terpenes from immature black pepper fruit, accumulation of beta-caryophyllene, the major sesquiterpene in peppercorn, changes from 46% to 70% as fruits ripen); Piper nigrum [Jin 2018]
- hypocotyl; Gossypium hirsutum [Yang 2013]
- leaf; Arabidopsis lyrata subsp. petraea, Gossypium hirsutum, Lavandula angustifolia, Rhodomyrtus tomentosa, Liquidambar formosana [Abel 2009, Yang 2013, Jullien 2014, He 2018, Chuang 2018]
- leaf (high enzyme expression level); Ocimum kilimandscharicum [Jayaramaiah 2016]
- leaf (higher beta-caryophyllene contents in mature leaves compared to young leaves); Rhodomyrtus tomentosa [He 2018]
- leaf (low level); Piper nigrum [Jin 2018]
- leaf (slight expression in young leaf, medium leaf and old leaf); Gossypium hirsutum [Huang 2013]
- pericarp (highest expression level); Gossypium hirsutum [Yang 2013]
- root; Zea mays [Chiriboga M 2018]
- root (slight expression); Gossypium hirsutum [Huang 2013]
- stem (high level); Piper nigrum [Jin 2018]

Variants:
- gene OkBCS silencing in Ocimum kilimandscharicum plants via Agrobacterium tumefaciens strain GV3101 mediated transfection. beta-Caryophyllene and alpha-humulene levels decrease by about 20% in silenced plants compared to controls. The silencing effect is more prominent in systemic leaves with 95% reduction in OkBCS transcripts against 51% decrease in local leaves; Ocimum kilimandscharicum [Jayaramaiah 2016]
- in a robustly acetate-utilizing Escherichia coli strain, acetyl-CoA synthase (ACS), Artemisia annua beta-caryophyllene synthase (QHS1) and geranyl diphosphate synthase (GPPS2) are co-expressed to establish the engineered strain converting acetic acid to beta-caryophyllene. To further enhance beta-caryophyllene production from acetic acid, the heterologous mevalonate pathway is introduced into the cells. Acetoacetyl-CoA synthase (AACS) is also expressed in the cells to increase the precursor acetoacetyl-CoA and accordingly resulted in the increase of beta-caryophyllene. The final genetically modified strain, YJM67, accumulates the production of biomass and beta-caryophyllene up to 12.6 and 1.05 g/l during 72 h, respectively, with a specific productivity of 1.15 mg/h/g dry cells, and the conversion efficiency of acetic acid to beta-caryophyllene (gram to gram) reaching 2.1%. The yield of beta-caryophyllene on acetic acid of this strain also reaches about 5.6 % of the theoretical yield. A pH-coupled HAc fed-batch fermentation in large scale production of beta-caryophyllene; Artemisia annua [Yang 2016a]
- production of beta-caryophyllene by assembling a biosynthetic pathway in an engineered Escherichia coli strain of which phosphoglucose isomerase gene has been deleted. The 1-deoxy-D-xylulose 5-phosphate (DXP) or heterologous mevalonate (MVA) pathways are employed. Geranyl diphosphate synthase (GPPS2 gene from Abies grandis), glucose-6-phosphate dehydrogenase (G6PDH gene), and beta-caryophyllene synthase genes are co-overexpressed in the engineered strain. The final genetically modified strain, YJM59, produces 220 mg/l of beta-caryophyllene in flask culture. Evaluation of fed-batch fermentation for the production of beta-caryophyllene. After induction for 60 h, the YJM59 strain produces beta-caryophyllene at a concentration of 1520 mg/l. The volumetric production fermented in the aerobic fed-batch is 0.34 mg/(l/h/OD600) and the conversion efficiency of glucose to beta-caryophyllene (gram to gram) is 1.69%. Method evaluation with beta-caryophyllene synthases from different origins, QHS1 from Artemisia annua is the most effective of the three enzymes, compared to TPS21 from Arabidopsis thaliana and TPS23 from Zea perennis. Substrate channeling; Arabidopsis thaliana, Artemisia annua [Yang 2016b]

Subunits:
- x * 63600, about, sequence calculation; Ocimum kilimandscharicum [Jayaramaiah 2016]
- x * 63600, calculated; Lavandula angustifolia [Jullien 2014]
- x * 64900, about, sequence calculation; Piper nigrum [Jin 2018]

Molecular weight:
- 63600 Da (x * 63600, calculated); Lavandula angustifolia [Jullien 2014]

pH optimum:
- 7 (assay at); Rhodomyrtus tomentosa [He 2018]
- 7.8; Vitis vinifera [Salvagnin 2016]

Temperature optimum:
- 30 °C (assay at); Piper nigrum, Ocimum kilimandscharicum, Rhodomyrtus tomentosa [Jin 2018, Jayaramaiah 2016, He 2018]
- 30 °C (in vivo assay at); Artemisia annua, Arabidopsis thaliana [Yang 2016a, Yang 2016b]

pI:
- 5.66 (sequence calculation); Ocimum kilimandscharicum [Jayaramaiah 2016]

Cloning:
- codon-optimized QHS1 gene, recombinant overexpression in Escherichia coli strain YJM59, coexpression with geranyl diphosphate synthase (GPPS2 gene from Abies grandis), glucose-6-phosphate dehydrogenase (G6PDH gene) from plasmid pACY-mvaE-mvaS-QHS1-GPPS2-G6PDH; Artemisia annua [Yang 2016b]
- expressed in Escherichia coli BL21 (DH3) pLysS cells; Pinus sylvestris [Köpke 2008]
- expressed in Escherichia coli BL21 cells; Arabidopsis lyrata subsp. petraea [Abel 2009]
- expressed in Escherichia coli BL21(DE3) cells; Rhodomyrtus tomentosa [He 2018]
- expressed in Escherichia coli BL21, Rosetta and RIPL strains and in Arabidopsis thaliana; Vitis vinifera [Salvagnin 2016]
- expressed in Escherichia coli strain YJM59; Arabidopsis thaliana, Artemisia annua, Zea perennis [Yang 2016b]
- gene OkBCS, DNA and amino acid sequence determination and analysis, sequence comparisons and phylogenetic tree, quantitative RT-PCR expression analysis, recombinant expression of C-terminally His6-tagged enzyme in Escherichia coli TOP10 cells, transient overexpression in Ocimum kilimandscharicum via Agrobacterium tumefaciens strain GV3101 mediated transfection; Ocimum kilimandscharicum [Jayaramaiah 2016]
- gene QHS1, the optimized QHS1 gene is expressed in Escherichia coli strain YJM63 and BL21(DE3), coexpression with genes ACS, GPPS2, and AACS to construct a beta-caryophyllene overroduction strain; Artemisia annua [Yang 2016a]
- gene TPS1, DNA and amino acid sequence determination and analysis, sequence comparisons and phylogenetic analysis and tree, the enzyme encoded by gene TPS1 produces beta-caryophyllene as a main product and humulene as a minor compound, and thus is named caryophyllene synthase (PnCPS), illumina transcriptome sequencing of unripe peppercorn identifiying sesquiterpene synthases (sesqui-TPSs), recombinant expression of His-tagged enzyme TPS1 in Escherichia coli strain Rosetta 2(DE3); Piper nigrum [Jin 2018]
- gene TPS1, sequence comparisons and phylogenetic tree, isozyme TPS1 RT-PCR expression analysis, recombinant expression of His-tagged isozyme in Escherichia coli strain BL21(DE3); Rhodomyrtus tomentosa [He 2018]
- gene TPS21, recombinant overexpression in Escherichia coli strain YJM59, coexpression with geranyl diphosphate synthase (GPPS2 gene from Abies grandis), glucose-6-phosphate dehydrogenase (G6PDH gene) from plasmid pACY-mvaE-mvaS-QHS1-GPPS2-G6PDH; Arabidopsis thaliana [Yang 2016b]
- gene TPS3, sequence comparisons and phylogenetic tree, isozyme TPS3 RT-PCR expression analysis, recombinant expression of His-tagged isozyme in Escherichia coli strain BL21(DE3); Rhodomyrtus tomentosa [He 2018]

Purification:
- Ni-IDA-Sepharose column chromatography; Rhodomyrtus tomentosa [He 2018]
- Profinity IMAC resin column chromatography; Vitis vinifera [Salvagnin 2016]
- recombinant C-terminally His6-tagged enzyme from Escherichia coli TOP10 cells by nickel affinity chromatography to homogeneity; Ocimum kilimandscharicum [Jayaramaiah 2016]
- recombinant His-tagged enzyme TPS1 from Escherichia coli strain Rosetta 2(DE3) by nickel affinity chromatography, desalting gel filtration, and ultrafiltration; Piper nigrum [Jin 2018]
- recombinant His-tagged isozyme from Escherichia coli strain BL21(DE3) by nickel affinity chromatography; Rhodomyrtus tomentosa [He 2018]

Application:
- agriculture (flowers of plant lines lacking (E)-beta-caryophyllene emission show greater bacterial growth on their stigmas than wild-type flowers, and their seeds are lighter and misshapen. Plant lines with ectopic (E)-beta-caryophyllene emission from vegetative parts are more resistant than wild-type plants to pathogen infection of leaves, and show reduced cell damage and higher seed production. (E)-beta-caryophyllene seems to act by direct inhibition of bacterial growth); Arabidopsis thaliana [Huang 2012]
- biofuel production (acute demand for high-density fuels has provided the impetus to pursue biosynthetic methods to produce b-caryophyllene from reproducible sources. Contribution by recombinant production of beta-caryophyllene by assembling a biosynthetic pathway in an engineered Escherichia coli strain); Arabidopsis thaliana, Artemisia annua [Yang 2016b]

Enzyme: EC 4.2.3.57: (-)-beta-caryophyllene synthase.
Class: Lyases > Carbon-oxygen lyases > Acting on phosphates
Synonyms: (E)-beta-caryophyllene synthase, At5g23960, CarS, TPS1, TPS21
KEGG pathways: Biosynthesis of secondary metabolites; Sesquiterpenoid and triterpenoid biosynthesis
MetaCyc pathways: beta-caryophyllene biosynthesis; oleoresin sesquiterpene volatiles biosynthesis
Protein:
- Arabidopsis lyrata subsp. petraea, Zea mays [Abel 2009, Chiriboga M 2018]
- Formosan sweet gum; Liquidambar formosana [Chuang 2018]
- A0A0E3KJK7; Ocimum kilimandscharicum [Jayaramaiah 2016]
- A0A385J6X8, A0A385J6Y9; Rhodomyrtus tomentosa [He 2018]
- B4XAK4 (Scots pine); Pinus sylvestris [Köpke 2008]
- CARS (U3LVZ7); Lavandula angustifolia [Jullien 2014]
- QHS1 (Q8SA63); Artemisia annua [Yang 2016a, Yang 2016b]
- TPS1 (A0A1V0E492) (from garden of Prince of Songkla University, Thailand); Piper nigrum [Jin 2018]
- TPS1 (K7PRF2); Gossypium hirsutum [Huang 2013]
- TPS1 (K7PRF2) (isoform TPS1); Gossypium hirsutum [Yang 2013]
- TPS21 (Q84UU4); Arabidopsis thaliana [Huang 2012, Yang 2016b]
- tps23 (B2C4D8); Zea perennis [Yang 2016b]
- VvivMATPS27 (E5GAF4); Vitis vinifera [Salvagnin 2016]
Names used:
- cf. EC 4.2.3.89; Piper nigrum, Ocimum kilimandscharicum, Rhodomyrtus tomentosa [Jin 2018, Jayaramaiah 2016, He 2018]
- (E)-beta-caryophyllene synthase; Arabidopsis lyrata subsp. petraea [Abel 2009]
- alpha-humulene/(-)-(E)-beta-caryophyllene synthase (UniProt); Arabidopsis thaliana [Yang 2016b]
- At5g23960; Arabidopsis thaliana [Huang 2012]
- BCS; Ocimum kilimandscharicum [Jayaramaiah 2016]
- beta-caryophyllene synthase; Artemisia annua [Yang 2016a]
- CarS; Arabidopsis lyrata subsp. petraea, Lavandula angustifolia [Abel 2009, Jullien 2014]
- E-(beta)-caryophyllene synthase; Vitis vinifera [Salvagnin 2016]
- EbetaC synthase; Zea mays [Chiriboga M 2018]
- GwECar2; Vitis vinifera [Salvagnin 2016]
- OkBCS; Ocimum kilimandscharicum [Jayaramaiah 2016]
- PnCPS; Piper nigrum [Jin 2018]
- PnTPS1; Piper nigrum [Jin 2018]
- QHS1; Artemisia annua [Yang 2016a, Yang 2016b]
- RtTPS1; Rhodomyrtus tomentosa [He 2018]
- RtTPS3; Rhodomyrtus tomentosa [He 2018]
- TPS04; Liquidambar formosana [Chuang 2018]
- TPS1; Pinus sylvestris, Gossypium hirsutum, Rhodomyrtus tomentosa [Köpke 2008, Yang 2013, Huang 2013, He 2018]
- TPS1 (isoform); Rhodomyrtus tomentosa [He 2018]
- TPS21; Arabidopsis thaliana [Huang 2012, Yang 2016b]
- tps23; Zea mays, Zea perennis [Chiriboga M 2018, Yang 2016b]
- TPS3; Rhodomyrtus tomentosa [He 2018]
- TPS3 (isoform); Rhodomyrtus tomentosa [He 2018]

References:
[Köpke 2008] Köpke, D.; Schröder, R.; Fischer, H.M.; Gershenzon, J.; Hilker, M.; Schmidt, A. Does egg deposition by herbivorous pine sawflies affect transcription of sesquiterpene synthases in pine? (2008), Planta, 228, 427-438.
[Abel 2009] Abel, C.; Clauss, M.; Schaub, A.; Gershenzon, J.; Tholl, D. Floral and insect-induced volatile formation in Arabidopsis lyrata ssp. petraea, a perennial, outcrossing relative of A. thaliana (2009), Planta, 230, 1-11.
[Huang 2012] Huang, M.; Sanchez-Moreiras, A.M.; Abel, C.; Sohrabi, R.; Lee, S.; Gershenzon, J.; Tholl, D. The major volatile organic compound emitted from Arabidopsis thaliana flowers, the sesquiterpene (E)-beta-caryophyllene, is a defense against a bacterial pathogen (2012), New Phytol., 193, 997-1008.
[Yang 2013] Yang, C.Q.; Wu, X.M.; Ruan, J.X.; Hu, W.L.; Mao, Y.B.; Chen, X.Y.; Wang, L.J. Isolation and characterization of terpene synthases in cotton (Gossypium hirsutum) (2013), Phytochemistry, 96, 46-56.
[Jullien 2014] Jullien, F.; Moja, S.; Bony, A.; Legrand, S.; Petit, C.; Benabdelkader, T.; Poirot, K.; Fiorucci, S.; Guitton, Y.; Nicole, F.; Baudino, S.; Magnard, J.L. Isolation and functional characterization of a tau-cadinol synthase, a new sesquiterpene synthase from Lavandula angustifolia (2014), Plant Mol. Biol., 84, 227-241.
[Huang 2013] Huang, X.; Xiao, Y.; Koellner, T.G.; Zhang, W.; Wu, J.; Wu, J.; Guo, Y.; Zhang, Y. Identification and characterization of (E)-beta-caryophyllene synthase and alpha/alpha-pinene synthase potentially involved in constitutive and herbivore-induced terpene formation in cotton (2013), Plant Physiol. Biochem., 73, 302-308.
[Jin 2018] Jin, Z.; Kwon, M.; Lee, A.R.; Ro, D.K.; Wungsintaweekul, J.; Kim, S.U. Molecular cloning and functional characterization of three terpene synthases from unripe fruit of black pepper (Piper nigrum) (2018), Arch. Biochem. Biophys., 638, 35-40 .
[Jayaramaiah 2016] Jayaramaiah, R.H.; Anand, A.; Beedkar, S.D.; Dholakia, B.B.; Punekar, S.A.; Kalunke, R.M.; Gade, W.N.; Thulasiram, H.V.; Giri, A.P. Functional characterization and transient expression manipulation of a new sesquiterpene synthase involved in beta-caryophyllene accumulation in Ocimum (2016), Biochem. Biophys. Res. Commun., 473, 265-271 .
[He 2018] He, S.M.; Wang, X.; Yang, S.C.; Dong, Y.; Zhao, Q.M.; Yang, J.L.; Cong, K.; Zhang, J.J.; Zhang, G.H.; Wang, Y.; Fan, W. De novo transcriptome characterization of Rhodomyrtus tomentosa leaves and identification of genes involved in alpha/beta-pinene and beta-caryophyllene biosynthesis (2018), Front. Plant Sci., 9, 1231 .
[Chuang 2018] Chuang, L.; Wen, C.H.; Lee, Y.R.; Lin, Y.L.; Hsu, L.R.; Wang, S.Y.; Chu, F.H. Identification, functional characterization, and seasonal expression patterns of five sesquiterpene synthases in Liquidambar formosana (2018), J. Nat. Prod., 81, 1162-1172 .
[Yang 2016a] Yang, J.; Nie, Q. Engineering Escherichia coli to convert acetic acid to beta-caryophyllene (2016), Microb. Cell Fact., 15, 74 .
[Chiriboga M 2018] Chiriboga M, X.; Guo, H.; Campos-Herrera, R.; Roeder, G.; Imperiali, N.; Keel, C.; Maurhofer, M.; Turlings, T.C.J. Root-colonizing bacteria enhance the levels of (E)-beta-caryophyllene produced by maize roots in response to rootworm feeding (2018), Oecologia, 187, 459-468 .
[Salvagnin 2016] Salvagnin, U.; Carlin, S.; Angeli, S.; Vrhovsek, U.; Anfora, G.; Malnoy, M.; Martens, S. Homologous and heterologous expression of grapevine E-(beta)-caryophyllene synthase (VvGwECar2) (2016), Phytochemistry, 131, 76-83 .
[Yang 2016b] Yang, J.; Li, Z.; Guo, L.; Du, J.; Bae, H. Biosynthesis of beta-caryophyllene, a novel terpene-based high-density biofuel precursor, using engineered Escherichia coli (2016), Renewable Energy, 99, 216-223 .